RHEA:51784: 2-acyl-4-prenylphloroglucinol 6-prenyltransferase

Enzyme classification: EC 2.5.1.137, 2-acyl-4-prenylphloroglucinol 6-prenyltransferase
Equation: 4-prenylphlorisovalerophenone + dimethylallyl diphosphate = deoxyhumulone + diphosphate
Participants:
- 4-prenylphlorisovalerophenone [2-(3-methylbutanoyl)-4-prenylphloroglucinol]: CHEBI:134341; formula C16H22O4, charge 0; SMILES CC(C)=CCc1c(O)cc(O)c(C(=O)CC(C)C)c1O
- dimethylallyl diphosphate [prenyl diphosphate(3−)]: CHEBI:57623; formula C5H9O7P2, charge -3; SMILES CC(C)=CCOP(=O)([O-])OP(=O)([O-])[O-]
- deoxyhumulone: CHEBI:134345; formula C21H30O4, charge 0; SMILES CC(C)=CCc1c(O)c(CC=C(C)C)c(O)c(C(=O)CC(C)C)c1O
- diphosphate [diphosphate(3−)]: CHEBI:33019; formula HO7P2, charge -3; SMILES O=P([O-])([O-])OP(=O)([O-])O
Reaction SMILES (left to right): CC(C)=CCC1=C(O)C(C(=O)CC(C)C)=C(O)C=C1O.CC(C)=CCOP(=O)([O-])OP(=O)([O-])[O-]>>CC(C)=CCC1=C(O)C(CC=C(C)C)=C(O)C(C(=O)CC(C)C)=C1O.O=P([O-])([O-])OP(=O)([O-])O
Status: approved, chemically balanced.
Cross-references: MetaCyc RXN-7810
Specific form of: a 2-acyl-4-prenylphloroglucinol + dimethylallyl diphosphate = a 2-acyl-4,6-diprenylphloroglucinol + diphosphate (RHEA:51756)

Literature: PMID:25564559
